MNXR150438: R08842

Reaction: 7-oxateasterone (MNXM726212) = 7-oxatyphasterol (MNXM726214)
Mass and charge balanced.
Compounds:
- 7-oxateasterone (MNXM726212; metacycM:CPD-12498), C28H48O5, charge 0, SMILES CC(C)[C@H](C)[C@@H](O)[C@H](O)[C@@H](C)C1CCC2C3COC(=O)[C@H]4C[C@@H](O)CC[C@]4(C)C3CC[C@@]21C
- 7-oxatyphasterol (MNXM726214; metacycM:CPD-12497), C28H48O5, charge 0, SMILES CC(C)[C@H](C)[C@@H](O)[C@H](O)[C@@H](C)C1CCC2C3COC(=O)[C@H]4C[C@H](O)CC[C@]4(C)C3CC[C@@]21C

The same reaction in each source database:
- MetaCyc RXN-11539: 7-oxateasterone => 7-oxatyphasterol
- ModelSEED rxn15816 (R08842): 7-Oxateasterone = 7-Oxatyphasterol
